# Mitogen-activated protein kinase SLT2/MPK1 (SLT2, UniProt Q00772)

Organism: Saccharomyces cerevisiae S288C
EC: 2.7.11.24

## Function
Serine/threonine protein kinase involved in a signal transduction pathway that plays a role in yeast cell morphogenesis and cell growth. This pathway seems to start by SMP3; then involve the kinase PKC1 that may act the BCK1 kinase that then phosphorylates MKK1 and MKK2 which themselves phosphorylate the SLT2/MPK1 kinase which itself then phosphorylates and activates the transcription factor RLM1. Directly phosphorylates BCY1 upon TOR complex 1 (TORC1) inhibition. - UniProt

## Regulation
Protein SPA2 activates (+) Mitogen-activated protein kinase SLT2/MPK1
Mitogen-activated protein kinase SLT2/MPK1 activates (+) Phosphorylated transcription factor RLM1
Mitogen-activated protein kinase SLT2/MPK1 inhibits (-) M-phase inducer phosphatase
Mitogen-activated protein kinase SLT2/MPK1 activates (+) RNA polymerase II-associated protein 1
Mitogen-activated protein kinase SLT2/MPK1 activates (+) Regulatory protein SWI4